FYTTD1 (forty-two-three domain containing 1)
Signalling relations curated in SPIKE. Organism: Homo sapiens.

Interacts with: TSPAN7 (IP) [PMID 16169070]